Receptor: ATP1A2
Organism: Homo sapiens
Protein name: Sodium/potassium-transporting ATPase subunit alpha-2

Ligands in cell-cell communication lists:
- Sodium: listed by MetaLinksDB; metabolite activation; score 980